Pathway figure: The kynurenine (KYN) pathway of tryptophan (TRP) metabolism.L-TRP is metabolized in three separate biochemical pathways enabling protein and serotonin synthesis
Paper: Role of indoleamine 2,3-dioxygenase in pathology of the gastrointestinal tract. Aleksandar Acovic, et al. Therap Adv Gastroenterol. 2018;11:1756284818815334. PMC6295700, Figure 1
Possible Homo sapiens genes, matched automatically to the figure's text: TDO2, IDO1, IDO2

Caption: The kynurenine (KYN) pathway of tryptophan (TRP) metabolism.L-TRP is metabolized in three separate biochemical pathways enabling protein and serotonin synthesis. The KYN-dependent pathway begins when IDO1/IDO2/TDO catalyze L-TRP into N-formylkynurenine. N-formylkynurenine is then transformed into L-KYN and formic acid by kynurenine formamidase. L-KYN is converted to anthranilic acid by kynureninase or L-hydroxykynurenine by kynurenine hydroxylase. Hydroxylation of anthranilic acid results in generation of L-hydroxykynurenine. Kynureninase converts L-hydroxykynurenine to 3-hydroxyanthranilic acid that is further metabolized by hydroxyanthranilate dioxygenase to aminocarboxymuconic semialdehyde. Quinolinic acid and aminomuconic semialdehyde are generated from the semialdehyde. Aminomuconic semialdehyde is then converted to picolinic acid or glutaryl-coenzyme A (CoA) that is metabolized in the tricarbonic acid cycle and terminal oxidation.IDO1, indoleamine 2,3-dioxygenase; TDO, tryptophan-2,3-dioxygenase.
